# hydroxycinnamoyl-CoA:5-hydroxyanthranilate N-hydroxycinnamoyltransferase
KEGG reaction R12736

Equation
p-Coumaroyl-CoA + 5-Hydroxyanthranilate <=> Avenanthramide A + CoA

Compounds
CoA (C00010, C21H36N7O16P3S)
p-Coumaroyl-CoA (C00223, C30H42N7O18P3S)
Avenanthramide A (C08472, C16H13NO5)
5-Hydroxyanthranilate (C22371, C7H7NO3)

Substrate-product pairs
CoA / p-Coumaroyl-CoA (RC00004)

Enzymes
hydroxycinnamoyl-CoA:5-hydroxyanthranilate N-hydroxycinnamoyltransferase (EC 2.3.1.302)
